Equation: L-threonylcarbamoyladenylate + adenosine(37) in tRNA = N(6)-L-threonylcarbamoyladenosine(37) in tRNA + AMP + H(+)
Participants:
- L-threonylcarbamoyladenylate [L-threonylcarbamoyladenylate(2−)]: CHEBI:73682; formula C15H19N6O11P, charge -2; SMILES C[C@@H](O)[C@H](NC(=O)OP(=O)([O-])OC[C@H]1O[C@@H](n2cnc3c(N)ncnc32)[C@H](O)[C@@H]1O)C(=O)[O-]
- adenosine(37) in tRNA: GENERIC:10162; reactive part AMP residue (CHEBI:74411, position 37)
- N(6)-L-threonylcarbamoyladenosine(37) in tRNA: GENERIC:10163; reactive part N(6)-L-threonylcarbamoyladenosine 5'-phosphate residue (CHEBI:74418, position 37)
- AMP [adenosine 5'-monophosphate(2−)]: CHEBI:456215; formula C10H12N5O7P, charge -2; SMILES Nc1ncnc2c1ncn2[C@@H]1O[C@H](COP(=O)([O-])[O-])[C@@H](O)[C@H]1O
- H(+) [hydron]: CHEBI:15378; formula H, charge 1; SMILES [H+]
Reaction SMILES (left to right): C[C@@H](O)[C@H](NC(=O)OP(=O)([O-])OC[C@H]1O[C@@H](N2C=NC3=C2N=CN=C3N)[C@H](O)[C@@H]1O)C(=O)[O-].*O[C@H]1[C@@H](O)[C@H](N2C=NC3=C2N=CN=C3N)O[C@@H]1COP(*)(=O)[O-]>>*O[C@H]1[C@@H](O)[C@H](N2C=NC3=C2N=CN=C3NC(=O)N[C@H](C(=O)[O-])[C@@H](C)O)O[C@@H]1COP(*)(=O)[O-].NC1=NC=NC2=C1N=CN2[C@@H]1O[C@H](COP(=O)([O-])[O-])[C@@H](O)[C@H]1O.[H+]
Status: approved, chemically balanced.

- Pseudomonas aeruginosa (strain ATCC 15692 / DSM 22644 / CIP 104116 / JCM 14847 / LMG 12228 / 1C / PRS 101 / PAO1): tsaD (Q9I5V7; by sequence model)
- Pseudomonas aeruginosa (strain LESB58): tsaD (B7V4G6; by sequence model)
- Pseudomonas aeruginosa (strain UCBPP-PA14): tsaD (Q02TI3; by sequence model)
- Pseudomonas entomophila (strain DSM 28517 / CCUG 61470 / CECT 7985 / L48): tsaD (Q1IG31; by sequence model)
- Pseudomonas fluorescens (strain ATCC BAA-477 / NRRL B-23932 / Pf-5): tsaD (Q4K4W4; by sequence model)
- Pseudomonas fluorescens (strain Pf0-1): tsaD (Q3K5S1; by sequence model)
- Pseudomonas fluorescens (strain SBW25): tsaD (C3K338; by sequence model)
- Pseudomonas paraeruginosa (strain DSM 24068 / PA7) (Pseudomonas aeruginosa (strain PA7)): tsaD (A6UZ83; by sequence model)
- Pseudomonas putida (strain ATCC 47054 / DSM 6125 / CFBP 8728 / NCIMB 11950 / KT2440): tsaD (Q88QU6; by sequence model)
- Pseudomonas putida (strain ATCC 700007 / DSM 6899 / JCM 31910 / BCRC 17059 / LMG 24140 / F1): tsaD (A5VXI4; by sequence model)
- Pseudomonas putida (strain GB-1): tsaD (B0KJ82; by sequence model)
- Pseudomonas putida (strain W619): tsaD (B1JDY5; by sequence model)
- Pseudomonas savastanoi pv. phaseolicola (strain 1448A / Race 6) (Pseudomonas syringae pv. phaseolicola (strain 1448A / Race 6)): tsaD (Q48NU8; by sequence model)
- Pseudomonas syringae pv. syringae (strain B728a): tsaD (Q4ZMF4; by sequence model)
- Pseudomonas syringae pv. tomato (strain ATCC BAA-871 / DC3000): tsaD (Q88A57; by sequence model)
- Psychrobacter arcticus (strain DSM 17307 / VKM B-2377 / 273-4): tsaD (Q4FV71; by sequence model)
- Psychrobacter cryohalolentis (strain ATCC BAA-1226 / DSM 17306 / VKM B-2378 / K5): tsaD (Q1QE85; by sequence model)
- Psychrobacter sp. (strain PRwf-1): tsaD (A5WCC7; by sequence model)
- Psychromonas ingrahamii (strain DSM 17664 / CCUG 51855 / 37): tsaD (A1SRR5; by sequence model)
- Pyrobaculum aerophilum (strain ATCC 51768 / DSM 7523 / JCM 9630 / CIP 104966 / NBRC 100827 / IM2): kae1 (Q8ZV67; by sequence model)
- Pyrobaculum arsenaticum (strain DSM 13514 / JCM 11321 / PZ6): kae1 (A4WKT1; by sequence model)
- Pyrobaculum calidifontis (strain DSM 21063 / JCM 11548 / VA1): kae1 (A3MSX6; by sequence model)
- Pyrobaculum islandicum (strain DSM 4184 / JCM 9189 / GEO3): kae1 (A1RVQ8; by sequence model)
- Pyrobaculum neutrophilum (strain DSM 2338 / JCM 9278 / NBRC 100436 / V24Sta) (Thermoproteus neutrophilus): kae1 (B1Y8P8; by sequence model)
- Pyrococcus furiosus (strain ATCC 43587 / DSM 3638 / JCM 8422 / Vc1): kae1 (Q8U4B6; by sequence model)
- Pyrococcus horikoshii (strain ATCC 700860 / DSM 12428 / JCM 9974 / NBRC 100139 / OT-3): kae1 (O57716; by sequence model)
- Ralstonia nicotianae (strain ATCC BAA-1114 / GMI1000) (Ralstonia solanacearum): tsaD (Q8XX97; by sequence model)
- Ralstonia pickettii (strain 12J): tsaD (B2U928; by sequence model)
- Rattus norvegicus (Rat): Osgepl1 (Q4V7F3; by sequence model); Osgep (Q9WVS2; by sequence model)
- Rhizobium etli (strain ATCC 51251 / DSM 11541 / JCM 21823 / NBRC 15573 / CFN 42): tsaD (Q2K3D7; by sequence model)
- Rhizobium etli (strain CIAT 652): tsaD (B3PQA4; by sequence model)
- Rhizobium johnstonii (strain DSM 114642 / LMG 32736 / 3841) (Rhizobium leguminosarum bv. viciae): tsaD (Q1MAQ8; by sequence model)
- Rhizobium leguminosarum bv. trifolii (strain WSM2304): tsaD (B5ZTC5; by sequence model)
- Rhizobium meliloti (strain 1021) (Ensifer meliloti) (Sinorhizobium meliloti): tsaD (Q92LH8; by sequence model)
- Rhizobium rhizogenes (strain K84 / ATCC BAA-868) (Agrobacterium radiobacter): tsaD (B9JCG8; by sequence model)
- Rhodococcus jostii (strain RHA1): tsaD (Q0S3C4; by sequence model)
- Rhodopirellula baltica (strain DSM 10527 / NCIMB 13988 / SH1): tsaD (Q7UM42; by sequence model)
- Rhodopseudomonas palustris (strain ATCC BAA-98 / CGA009): tsaD (Q6ND54; by sequence model)
- Rhodopseudomonas palustris (strain BisA53): tsaD (Q07VK8; by sequence model)
- Rhodopseudomonas palustris (strain BisB18): tsaD (Q21DB1; by sequence model)
- Rhodopseudomonas palustris (strain BisB5): tsaD (Q13DY1; by sequence model)
- Rhodopseudomonas palustris (strain HaA2): tsaD (Q2J3D4; by sequence model)
- Rhodopseudomonas palustris (strain TIE-1): tsaD (B3Q867; by sequence model)
- Rhodospirillum rubrum (strain ATCC 11170 / ATH 1.1.1 / DSM 467 / LMG 4362 / NCIMB 8255 / S1): tsaD (Q2RND2; by sequence model)
- Rickettsia africae (strain ESF-5): tsaD (C3PM69; by sequence model)
- Rickettsia akari (strain Hartford): tsaD (A8GM49; by sequence model)
- Rickettsia bellii (strain OSU 85-389): tsaD (A8GU95; by sequence model)
- Rickettsia bellii (strain RML369-C): tsaD (Q1RH23; by sequence model)
- Rickettsia canadensis (strain McKiel): tsaD (A8EXA5; by sequence model)
- Rickettsia conorii (strain ATCC VR-613 / Malish 7): tsaD (Q92JK6; by sequence model)
- Rickettsia felis (strain ATCC VR-1525 / URRWXCal2) (Rickettsia azadi): tsaD (Q4UN61; by sequence model)
- Rickettsia massiliae (strain Mtu5): tsaD (A8F0E3; by sequence model)
- Rickettsia peacockii (strain Rustic): tsaD (C4K157; by sequence model)
- Rickettsia prowazekii (strain Madrid E): tsaD (Q9ZEA8; by sequence model)
- Rickettsia rickettsii (strain Iowa): tsaD (B0BVX7; by sequence model)
- Rickettsia rickettsii (strain Sheila Smith): tsaD (A8GQJ1; by sequence model)
- Rickettsia typhi (strain ATCC VR-144 / Wilmington): tsaD (Q68XR3; by sequence model)
- Riemerella anatipestifer (Moraxella anatipestifer): tsaD (Q9F0V0; by sequence model)
- Rippkaea orientalis (strain PCC 8801 / RF-1) (Cyanothece sp. (strain PCC 8801)): tsaD (B7K087; by sequence model)
- Roseobacter denitrificans (strain ATCC 33942 / OCh 114) (Erythrobacter sp. (strain OCh 114)) (Roseobacter denitrificans): tsaD (Q16CW3; by sequence model)
- Ruegeria pomeroyi (strain ATCC 700808 / DSM 15171 / DSS-3) (Silicibacter pomeroyi): tsaD (Q5LLR7; by sequence model)
- Ruegeria sp. (strain TM1040) (Silicibacter sp.): tsaD (Q1GCQ5; by sequence model)
- Ruthia magnifica subsp. Calyptogena magnifica: tsaD (A1AXM9; by sequence model)
- Saccharolobus islandicus (strain L.S.2.15 / Lassen #1) (Sulfolobus islandicus): kae1 (C3MQY4; by sequence model)
- Saccharolobus islandicus (strain M.14.25 / Kamchatka #1) (Sulfolobus islandicus): kae1 (C3MWX2; by sequence model)
- Saccharolobus islandicus (strain M.16.27) (Sulfolobus islandicus): kae1 (C3N6N9; by sequence model)
- Saccharolobus islandicus (strain M.16.4 / Kamchatka #3) (Sulfolobus islandicus): kae1 (C4KIB0; by sequence model)
- Saccharolobus islandicus (strain Y.G.57.14 / Yellowstone #1) (Sulfolobus islandicus): kae1 (C3N752; by sequence model)
- Saccharolobus islandicus (strain Y.N.15.51 / Yellowstone #2) (Sulfolobus islandicus): kae1 (C3NGI3; by sequence model)
- Saccharolobus solfataricus (strain ATCC 35092 / DSM 1617 / JCM 11322 / P2) (Sulfolobus solfataricus): kae1 (Q97ZY8; by sequence model)
- Saccharophagus degradans (strain 2-40 / ATCC 43961 / DSM 17024): tsaD (Q21MU7; by sequence model)
- Salinibacter ruber (strain DSM 13855 / M31): tsaD (Q2RZI8; by sequence model)
- Salmonella agona (strain SL483): tsaD (B5F6A4; by sequence model)
- Salmonella arizonae (strain ATCC BAA-731 / CDC346-86 / RSK2980): tsaD (A9MPV5; by sequence model)
- Salmonella choleraesuis (strain SC-B67): tsaD (Q57JQ1; by sequence model)
- Salmonella dublin (strain CT_02021853): tsaD (B5FHU3; by sequence model)
- Salmonella enteritidis PT4 (strain P125109): tsaD (B5QZ44; by sequence model)
- Salmonella gallinarum (strain 287/91 / NCTC 13346): tsaD (B5REG6; by sequence model)
- Salmonella heidelberg (strain SL476): tsaD (B4TI59; by sequence model)
- Salmonella newport (strain SL254): tsaD (B4T678; by sequence model)
- Salmonella paratyphi A (strain AKU_12601): tsaD (B5BG20; by sequence model)
- Salmonella paratyphi A (strain ATCC 9150 / SARB42): tsaD (Q5PKX9; by sequence model)
- Salmonella paratyphi B (strain ATCC BAA-1250 / SPB7): tsaD (A9N5Y7; by sequence model)
- Salmonella paratyphi C (strain RKS4594): tsaD (C0PYY1; by sequence model)
- Salmonella schwarzengrund (strain CVM19633): tsaD (B4TVU2; by sequence model)
- Salmonella typhi: tsaD (Q8Z3M6; by sequence model)
- Salmonella typhimurium (strain LT2 / SGSC1412 / ATCC 700720): tsaD (P40731; by sequence model)
- Schizosaccharomyces pombe (strain 972 / ATCC 24843) (Fission yeast): pgp2 (O94637; by sequence model); pgp1 (O94710; by sequence model)
- Serratia proteamaculans (strain 568): tsaD (A8GJV1; by sequence model)
- Shewanella amazonensis (strain ATCC BAA-1098 / SB2B): tsaD (A1S3S8; by sequence model)
- Shewanella baltica (strain OS155 / ATCC BAA-1091): tsaD (A3D1Q4; by sequence model)
- Shewanella baltica (strain OS185): tsaD (A6WKK4; by sequence model)
- Shewanella baltica (strain OS195): tsaD (A9L5I3; by sequence model)
- Shewanella baltica (strain OS223): tsaD (B8EBV5; by sequence model)
- Shewanella denitrificans (strain OS217 / ATCC BAA-1090 / DSM 15013): tsaD (Q12KB7; by sequence model)
- Shewanella halifaxensis (strain HAW-EB4): tsaD (B0TIN7; by sequence model)
- Shewanella loihica (strain ATCC BAA-1088 / PV-4): tsaD (A3QBM3; by sequence model)
- Shewanella oneidensis (strain ATCC 700550 / JCM 31522 / CIP 106686 / LMG 19005 / NCIMB 14063 / MR-1): tsaD (Q8EHD6; by sequence model)
- Shewanella pealeana (strain ATCC 700345 / ANG-SQ1): tsaD (A8H152; by sequence model)
- Shewanella piezotolerans (strain WP3 / JCM 13877): tsaD (B8CJF1; by sequence model)
- Shewanella putrefaciens (strain CN-32 / ATCC BAA-453): tsaD (A4Y4F3; by sequence model)
- Shewanella sediminis (strain HAW-EB3): tsaD (A8FS64; by sequence model)
- Shewanella sp. (strain ANA-3): tsaD (A0KZT8; by sequence model)
- Shewanella sp. (strain MR-4): tsaD (Q0HG42; by sequence model)
- Shewanella sp. (strain MR-7): tsaD (Q0HSD5; by sequence model)
- Shewanella woodyi (strain ATCC 51908 / MS32): tsaD (B1KHE2; by sequence model)
- Shigella boydii serotype 18 (strain CDC 3083-94 / BS512): tsaD (B2U1G7; by sequence model)
- Shigella boydii serotype 4 (strain Sb227): tsaD (Q31WX0; by sequence model)
- Shigella dysenteriae serotype 1 (strain Sd197): tsaD (Q32BQ3; by sequence model)
- Shigella flexneri: tsaD (Q83Q42; by sequence model)
- Shigella flexneri serotype 5b (strain 8401): tsaD (Q0T0J9; by sequence model)
- Shigella sonnei (strain Ss046): tsaD (Q3YXH9; by sequence model)
- Shouchella clausii (strain KSM-K16) (Alkalihalobacillus clausii): tsaD (Q5WJP5; by sequence model)
- Sinorhizobium medicae (strain WSM419) (Ensifer medicae): tsaD (A6UDR4; by sequence model)
- Sodalis glossinidius (strain morsitans): tsaD (Q2NWE6; by sequence model)
- Solibacter usitatus (strain Ellin6076): tsaD (Q01TA4; by sequence model)
- Solidesulfovibrio magneticus (strain ATCC 700980 / DSM 13731 / RS-1) (Desulfovibrio magneticus): tsaD (C4XSD3; by sequence model)
- Sorangium cellulosum (strain So ce56) (Polyangium cellulosum (strain So ce56)): tsaD (A9FDL0; by sequence model)
- Sphingopyxis alaskensis (strain DSM 13593 / LMG 18877 / RB2256) (Sphingomonas alaskensis): tsaD (Q1GP42; by sequence model)
- Staphylococcus aureus (strain COL): tsaD (Q5HEF2; by sequence model)
- Staphylococcus aureus (strain JH1): tsaD (A6U3D4; by sequence model)
- Staphylococcus aureus (strain JH9): tsaD (A5IUJ5; by sequence model)
- Staphylococcus aureus (strain MRSA252): tsaD (Q6GF23; by sequence model)
- Staphylococcus aureus (strain MSSA476): tsaD (Q6G7Q8; by sequence model)
- Staphylococcus aureus (strain MW2): tsaD (Q8NVJ5; by sequence model)
- Staphylococcus aureus (strain Mu3 / ATCC 700698): tsaD (A7X4L9; by sequence model)
- Staphylococcus aureus (strain Mu50 / ATCC 700699): tsaD (Q99SK3; by sequence model)
- Staphylococcus aureus (strain N315): tsaD (Q7A4H8; by sequence model)
- Staphylococcus aureus (strain NCTC 8325 / PS 47): tsaD (Q2FWL2; by sequence model)
- Staphylococcus aureus (strain Newman): tsaD (A6QIP6; by sequence model)
- Staphylococcus aureus (strain USA300 / TCH1516): tsaD (A8Z4V2; by sequence model)
- Staphylococcus aureus (strain USA300): tsaD (Q2FF75; by sequence model)
- Staphylococcus aureus (strain bovine RF122 / ET3-1): tsaD (Q2YUG0; by sequence model)
- Staphylococcus carnosus (strain TM300): tsaD (B9DML1; by sequence model)
- Staphylococcus epidermidis (strain ATCC 12228 / FDA PCI 1200): tsaD (Q8CNL9; by sequence model)
- Staphylococcus epidermidis (strain ATCC 35984 / DSM 28319 / BCRC 17069 / CCUG 31568 / BM 3577 / RP62A): tsaD (Q5HMG7; by sequence model)
- Staphylococcus haemolyticus (strain JCSC1435): tsaD (Q4L7T2; by sequence model)
- Staphylococcus saprophyticus subsp. saprophyticus (strain ATCC 15305 / DSM 20229 / NCIMB 8711 / NCTC 7292 / S-41): tsaD (Q49Z04; by sequence model)
- Staphylothermus marinus (strain ATCC 43588 / DSM 3639 / JCM 9404 / F1): kae1 (A3DMS9; by sequence model)
- Stenotrophomonas maltophilia (strain K279a): tsaD (B2FK06; by sequence model)
- Stenotrophomonas maltophilia (strain R551-3): tsaD (B4SHI9; by sequence model)
- Streptococcus agalactiae serotype III (strain NEM316): tsaD (Q8E3F9; by sequence model)
- Streptococcus agalactiae serotype Ia (strain ATCC 27591 / A909 / CDC SS700): tsaD (Q3JZC7; by sequence model)
- Streptococcus agalactiae serotype V (strain ATCC BAA-611 / 2603 V/R): tsaD (Q8DXT9; by sequence model)
- Streptococcus equi subsp. equi (strain 4047): tsaD (C0M9J5; by sequence model)
- Streptococcus equi subsp. zooepidemicus (strain H70): tsaD (C0MER2; by sequence model)
- Streptococcus equi subsp. zooepidemicus (strain MGCS10565): tsaD (B4U0X7; by sequence model)
- Streptococcus gordonii (strain Challis / ATCC 35105 / BCRC 15272 / CH1 / DL1 / V288): tsaD (A8AUT2; by sequence model)
- Streptococcus mutans serotype c (strain ATCC 700610 / UA159): tsaD (Q8DVT0; by sequence model)
- Streptococcus pneumoniae (strain 70585): tsaD (C1CAF6; by sequence model)
- Streptococcus pneumoniae (strain ATCC 700669 / Spain 23F-1): tsaD (B8ZK13; by sequence model)
- Streptococcus pneumoniae (strain ATCC BAA-255 / R6): tsaD (Q8DRH2; by sequence model)
- Streptococcus pneumoniae (strain CGSP14): tsaD (B2IRL3; by sequence model)
- Streptococcus pneumoniae (strain Hungary19A-6): tsaD (B1I843; by sequence model)
- Streptococcus pneumoniae (strain JJA): tsaD (C1CBV0; by sequence model)
- Streptococcus pneumoniae (strain P1031): tsaD (C1CI40; by sequence model)
- Streptococcus pneumoniae (strain Taiwan19F-14): tsaD (C1CP14; by sequence model)
- Streptococcus pneumoniae serotype 19F (strain G54): tsaD (B5E614; by sequence model)
- Streptococcus pneumoniae serotype 2 (strain D39 / NCTC 7466): tsaD (Q04MU2; by sequence model)
- Streptococcus pneumoniae serotype 4 (strain ATCC BAA-334 / TIGR4): tsaD (Q97T27; by sequence model)
- Streptococcus pyogenes serotype M1: tsaD (Q99Y46; by sequence model)
- Streptococcus pyogenes serotype M12 (strain MGAS2096): tsaD (Q1J9Z2; by sequence model)
- Streptococcus pyogenes serotype M12 (strain MGAS9429): tsaD (Q1JK40; by sequence model)
- Streptococcus pyogenes serotype M18 (strain MGAS8232): tsaD (Q8NZG7; by sequence model)
- Streptococcus pyogenes serotype M2 (strain MGAS10270): tsaD (Q1JF32; by sequence model)
- Streptococcus pyogenes serotype M28 (strain MGAS6180): tsaD (Q48RG7; by sequence model)
- Streptococcus pyogenes serotype M3 (strain ATCC BAA-595 / MGAS315): tsaD (P0DD28; by sequence model)
- Streptococcus pyogenes serotype M3 (strain SSI-1): tsaD (P0DD29; by sequence model)
- Streptococcus pyogenes serotype M4 (strain MGAS10750): tsaD (Q1J4Y7; by sequence model)
- Streptococcus pyogenes serotype M49 (strain NZ131): tsaD (B5XIE3; by sequence model)
- Streptococcus pyogenes serotype M5 (strain Manfredo): tsaD (A2RCM9; by sequence model)
- Streptococcus pyogenes serotype M6 (strain ATCC BAA-946 / MGAS10394): tsaD (Q5XA26; by sequence model)
- Streptococcus sanguinis (strain SK36): tsaD (A3CKS0; by sequence model)
- Streptococcus suis (strain 05ZYH33): tsaD (A4VSP7; by sequence model)
- Streptococcus suis (strain 98HAH33): tsaD (A4VYZ0; by sequence model)
- Streptococcus thermophilus (strain ATCC BAA-250 / LMG 18311): tsaD (Q5M2N7; by sequence model)
- Streptococcus thermophilus (strain ATCC BAA-491 / LMD-9): tsaD (Q03IT6; by sequence model)
- Streptococcus thermophilus (strain CNRZ 1066): tsaD (Q5LY32; by sequence model)
- Streptococcus uberis (strain ATCC BAA-854 / 0140J): tsaD (B9DVQ7; by sequence model)
- Streptomyces avermitilis (strain ATCC 31267 / DSM 46492 / JCM 5070 / NBRC 14893 / NCIMB 12804 / NRRL 8165 / MA-4680): tsaD (Q82DK2; by sequence model)
- Streptomyces coelicolor (strain ATCC BAA-471 / A3(2) / M145): tsaD (O86793; by sequence model)
- Stutzerimonas stutzeri (strain A1501) (Pseudomonas stutzeri): tsaD (A4VHG9; by sequence model)
- Sulfolobus acidocaldarius (strain ATCC 33909 / DSM 639 / JCM 8929 / NBRC 15157 / NCIMB 11770): kae1 (Q4JAG1; by sequence model)
- Sulfurihydrogenibium sp. (strain YO3AOP1): tsaD (B2V910; by sequence model)
- Sulfurimonas denitrificans (strain ATCC 33889 / DSM 1251) (Thiomicrospira denitrificans (strain ATCC 33889 / DSM 1251)): tsaD (Q30UB9; by sequence model)
- Sulfurisphaera tokodaii (strain DSM 16993 / JCM 10545 / NBRC 100140 / 7) (Sulfolobus tokodaii): kae1 (Q975Q7; by sequence model)
- Sulfurovum sp. (strain NBC37-1): tsaD (A6Q6J3; by sequence model)
- Symbiobacterium thermophilum (strain DSM 24528 / JCM 14929 / IAM 14863 / T): tsaD (Q67K94; by sequence model)
- Synechococcus sp. (strain CC9311): tsaD (Q0I865; by sequence model)
- Synechococcus sp. (strain CC9605): tsaD (Q3ALX3; by sequence model)
- Synechococcus sp. (strain CC9902): tsaD (Q3AWM4; by sequence model)
- Synechococcus sp. (strain JA-2-3B'a(2-13)) (Cyanobacteria bacterium Yellowstone B-Prime): tsaD (Q2JI25; by sequence model)
- Synechococcus sp. (strain JA-3-3Ab) (Cyanobacteria bacterium Yellowstone A-Prime): tsaD (Q2JXG9; by sequence model)
- Synechococcus sp. (strain WH7803): tsaD (A5GMV4; by sequence model)
- Synechocystis sp. (strain ATCC 27184 / PCC 6803 / Kazusa): tsaD (P74034; by sequence model)
- Syntrophobacter fumaroxidans (strain DSM 10017 / MPOB): tsaD (A0LNI2; by sequence model)
- Syntrophomonas wolfei subsp. wolfei (strain DSM 2245B / Goettingen): tsaD (Q0AVU0; by sequence model)
- Syntrophotalea carbinolica (strain DSM 2380 / NBRC 103641 / GraBd1) (Pelobacter carbinolicus): tsaD (Q3A3G6; by sequence model)
- Syntrophus aciditrophicus (strain SB): tsaD (Q2LSP8; by sequence model)
- Teredinibacter turnerae (strain ATCC 39867 / T7901): tsaD (C5BPQ9; by sequence model)
- Thermobifida fusca (strain YX): tsaD (Q47LN7; by sequence model)
- Thermococcus gammatolerans (strain DSM 15229 / JCM 11827 / EJ3): kae1 (C5A3G1; by sequence model)
- Thermococcus kodakarensis (strain ATCC BAA-918 / JCM 12380 / KOD1) (Pyrococcus kodakaraensis (strain KOD1)): kae1 (Q5JEW3; by sequence model)
- Thermococcus onnurineus (strain NA1): kae1 (B6YUD9; by sequence model)
- Thermococcus sibiricus (strain DSM 12597 / MM 739): kae1 (C6A5J5; by sequence model)
- Thermodesulfovibrio yellowstonii (strain ATCC 51303 / DSM 11347 / YP87): tsaD (B5YKX4; by sequence model)
- Thermofilum pendens (strain DSM 2475 / Hrk 5): kae1 (A1RXD1; by sequence model)
- Thermomicrobium roseum (strain ATCC 27502 / DSM 5159 / P-2): tsaD (B9KXJ0; by sequence model)
- Thermoplasma acidophilum (strain ATCC 25905 / DSM 1728 / JCM 9062 / NBRC 15155 / AMRC-C165): Ta0324 (Q9HLA5; by sequence model)
- Thermoplasma volcanium (strain ATCC 51530 / DSM 4299 / JCM 9571 / NBRC 15438 / GSS1): TV1299 (Q978W6; by sequence model)
- Thermosipho africanus (strain TCF52B): tsaD (B7IGB4; by sequence model)
- Thermosipho melanesiensis (strain DSM 12029 / CIP 104789 / BI429): tsaD (A6LKP0; by sequence model)
- Thermosynechococcus vestitus (strain NIES-2133 / IAM M-273 / BP-1): tsaD (Q8DLI9; by sequence model)
- Thermotoga maritima (strain ATCC 43589 / DSM 3109 / JCM 10099 / NBRC 100826 / MSB8): tsaD (Q9WXZ2; by sequence model)
- Thermotoga neapolitana (strain ATCC 49049 / DSM 4359 / NBRC 107923 / NS-E): tsaD (B9K6Y6; by sequence model)
- Thermotoga petrophila (strain ATCC BAA-488 / DSM 13995 / JCM 10881 / RKU-1): tsaD (A5IKS6; by sequence model)
- Thermotoga sp. (strain RQ2): tsaD (B1LA07; by sequence model)
- Thermus thermophilus (strain ATCC 27634 / DSM 579 / HB8): tsaD (Q5SIW2; by sequence model)
- Thermus thermophilus (strain ATCC BAA-163 / DSM 7039 / HB27): tsaD (Q72J91; by sequence model)
- Thioalkalivibrio sulfidiphilus (strain HL-EbGR7): tsaD (B8GPT9; by sequence model)
- Thiobacillus denitrificans (strain ATCC 25259 / T1): tsaD (Q3SGB3; by sequence model)
- Tolumonas auensis (strain DSM 9187 / NBRC 110442 / TA 4): tsaD (C4LB59; by sequence model)
- Treponema denticola (strain ATCC 35405 / DSM 14222 / CIP 103919 / JCM 8153 / KCTC 15104): tsaD (Q73JV7; by sequence model)
- Treponema pallidum (strain DSM 117211 / Nichols): tsaD (O83686; by sequence model)
- Treponema pallidum subsp. pallidum (strain SS14): tsaD (B2S3R9; by sequence model)
- Trichlorobacter lovleyi (strain ATCC BAA-1151 / DSM 17278 / SZ) (Geobacter lovleyi): tsaD (B3E4U4; by sequence model)
- Trichodesmium erythraeum (strain IMS101): tsaD (Q115B3; by sequence model)
- Trichormus variabilis (strain ATCC 29413 / PCC 7937) (Anabaena variabilis): tsaD (Q3MD34; by sequence model)
- Tropheryma whipplei (strain TW08/27) (Whipple's bacillus): tsaD (Q83I95; by sequence model)
- Tropheryma whipplei (strain Twist) (Whipple's bacillus): tsaD (Q83FV5; by sequence model)
- Ureaplasma parvum serovar 3 (strain ATCC 27815 / 27 / NCTC 11736): tsaD (B1AJ51; by sequence model)
- Ureaplasma parvum serovar 3 (strain ATCC 700970): tsaD (Q9PQ78; by sequence model)
- Ureaplasma urealyticum serovar 10 (strain ATCC 33699 / Western): tsaD (B5ZBQ8; by sequence model)
- Variovorax paradoxus (strain S110): tsaD (C5CT30; by sequence model)
- Verminephrobacter eiseniae (strain EF01-2): tsaD (A1WHJ5; by sequence model)
- Vesicomyosocius okutanii subsp. Calyptogena okutanii (strain HA): tsaD (A5CVM3; by sequence model)
- Vibrio atlanticus (strain LGP32) (Vibrio splendidus (strain Mel32)): tsaD (B7VIH2; by sequence model)
- Vibrio cholerae serotype O1 (strain ATCC 39541 / Classical Ogawa 395 / O395): tsaD (A5F9E8; by sequence model)
- Vibrio cholerae serotype O1 (strain M66-2): tsaD (C3LS11; by sequence model)
- Vibrio parahaemolyticus serotype O3:K6 (strain RIMD 2210633): tsaD (Q87SL5; by sequence model)
- Vibrio vulnificus (strain CMCP6): tsaD (Q8DEG4; by sequence model)
- Vibrio vulnificus (strain YJ016): tsaD (Q7MNZ9; by sequence model)
- Wigglesworthia glossinidia brevipalpis: tsaD (Q8D283; by sequence model)
- Wolbachia pipientis subsp. Culex pipiens (strain wPip): tsaD (B3CLX6; by sequence model)
- Wolbachia pipientis wMel: tsaD (Q73H71; by sequence model)
- Wolbachia sp. subsp. Brugia malayi (strain TRS): tsaD (Q5GT66; by sequence model)
- Wolbachia sp. subsp. Drosophila simulans (strain wRi): tsaD (C0R3B8; by sequence model)
- Wolinella succinogenes (strain ATCC 29543 / DSM 1740 / CCUG 13145 / JCM 31913 / LMG 7466 / NCTC 11488 / FDC 602W) (Vibrio succinogenes): tsaD (Q7M8K5; by sequence model)
- Xanthomonas campestris pv. campestris (strain 8004): tsaD (Q4UPU5; by sequence model)
- Xanthomonas campestris pv. campestris (strain ATCC 33913 / DSM 3586 / NCPPB 528 / LMG 568 / P 25): tsaD (Q8P494; by sequence model)
- Xanthomonas campestris pv. campestris (strain B100): tsaD (B0RXI2; by sequence model)
- Xanthomonas citri pv. citri (strain 306): tsaD (Q8PFV1; by sequence model)
- Xanthomonas euvesicatoria pv. vesicatoria (strain 85-10) (Xanthomonas campestris pv. vesicatoria): tsaD (Q3BNE2; by sequence model)
- Xanthomonas oryzae pv. oryzae (strain KACC10331 / KXO85): tsaD (Q5GV94; by sequence model)
- Xanthomonas oryzae pv. oryzae (strain MAFF 311018): tsaD (Q2NYH1; by sequence model)
- Xanthomonas oryzae pv. oryzae (strain PXO99A): tsaD (B2SLA3; by sequence model)
- Xenopus laevis (African clawed frog): osgep (Q7SYR1; by sequence model)
- Xenopus tropicalis (Western clawed frog) (Silurana tropicalis): osgepl1 (Q0P4K0; by sequence model)
- Xylella fastidiosa (strain 9a5c): tsaD (Q9PG67; by sequence model)
- Xylella fastidiosa (strain M12): tsaD (B0U4B5; by sequence model)
- Xylella fastidiosa (strain M23): tsaD (B2I7X4; by sequence model)
- Xylella fastidiosa (strain Temecula1 / ATCC 700964): tsaD (Q87B17; by sequence model)
- Yarrowia lipolytica (strain CLIB 122 / E 150) (Yeast) (Candida lipolytica): KAE1 (Q6CCZ5; by sequence model)
- Yersinia enterocolitica serotype O:8 / biotype 1B (strain NCTC 13174 / 8081): tsaD (A1JQW9; by sequence model)
- Yersinia pestis: tsaD (Q74RQ9; by sequence model)
- Yersinia pestis (strain Pestoides F): tsaD (A4THT1; by sequence model)
- Yersinia pestis bv. Antiqua (strain Angola): tsaD (A9R7E3; by sequence model)
- Yersinia pestis bv. Antiqua (strain Antiqua): tsaD (Q1C366; by sequence model)
- Yersinia pestis bv. Antiqua (strain Nepal516): tsaD (Q1CME2; by sequence model)
- Yersinia pseudotuberculosis serotype I (strain IP32953): tsaD (Q665U5; by sequence model)
- Yersinia pseudotuberculosis serotype IB (strain PB1/+): tsaD (B2K2I3; by sequence model)
- Yersinia pseudotuberculosis serotype O:1b (strain IP 31758): tsaD (A7FE71; by sequence model)
- Yersinia pseudotuberculosis serotype O:3 (strain YPIII): tsaD (B1JM18; by sequence model)
- Zymomonas mobilis subsp. mobilis (strain ATCC 31821 / ZM4 / CP4): tsaD (Q5NL82; by sequence model)

Literature: PMID:23072323, PMID:23258706

Enzyme classification: EC 2.3.1.234, N(6)-L-threonylcarbamoyladenine synthase
Gene Ontology function: GO:0061711 tRNA N(6)-L-threonylcarbamoyladenine synthase activity
Cross-references: MetaCyc RXN-14570
Rhea entry RHEA:37059. (part 3 of 3)
